cholesteryl linolenate
Mus musculus, Comparative Toxicogenomics Database, MeSH C095270

Interactions in context:
- [LIPC gene mutant form co-treated with LIPG gene mutant form] results in increased abundance of cholesteryl linolenate (PMID 24777581)
- LIPG gene mutant form results in increased abundance of cholesteryl linolenate (PMID 24777581)
